Pathway figure: Targeting immunosuppressive myeloid cells in cancer
Paper: Targeting myeloid cell polarization to prevent GBM recurrence. Christopher Garris, et al. Mol Ther. 2026 Jan 07;34(1). PMC12925746, F1
Possible Homo sapiens genes, matched automatically to the figure's text: PDC, TAM, CD4, IL10, TYK2, JAK1, STAT3

Caption: CANDI is a cross-linked cyclodextrin material with high accumulation in cancer-associated myeloid cells and capable of locally delivering small molecule payloads (Table 1) that change the phenotypes of these cells. Key effector molecules in conversion include TLR 7/8 agonist resiquimod (R848) in combination with a JAK inhibitors (ruxolitinib) and cIAP inhibitors. The extraordinary efficacy of this pathway modulation results in supraphysiological IL-12 levels in TAM and DC, jumpstarting the immune response by upregulating IFN-γ in CD8, among other mechanisms. Different delivery routes have been investigated for glioblastoma(8, 9), including the intracavitary administration following resection(10). The latter can lead to long-term effects and result in complete cures. Immunosuppressive myeloid cells are common in GBM, hence, they present an abundant drug target. Future clinically planned trials will also investigate a 17 nm intra-arterial delivery in GBM
